Organism: Mus musculus

Receptors in cell-cell communication lists:
Itga4 (Integrin alpha-4): listed by Cain 2020, ConnectomeDB2025, LIANA mouse consensus, Skelly 2018; inferred from the human pair; PMID 11724793
Itgb1 (Integrin beta-1): listed by ConnectomeDB2025; inferred from the human pair; PMID 11724793
Q792F9: listed by OmniPath ligrecextra; PMID 11724793

Ligand: Adam28
Protein name: Disintegrin and metalloproteinase domain-containing protein 28